2,7-Octadien-4-one, 2-methyl-6-methylene- (cpd32303) in ModelSEED biochemistry

formula C10H14O, charge 0, mass 150.22; SMILES C=CC(C)=CC(=O)C=C(C)C; InChIKey XUINKEIPBTYUJP-UHFFFAOYSA-N

Synonyms: 2-methyl-6-methylene-2,7-octadien-4-one; 2-methyl-6-methylideneocta-2,7-dien-4-one; 539-70-8; ipsdienone; myrcenon; myrcenone

MetaCyc CPD-15919; ChEBI 84966

Formed in:
- (+)-ipsdienol + NAD-P-OR-NOP <=> H+ + NADH-P-OR-NOP + 2,7-Octadien-4-one, 2-methyl-6-methylene- (rxn47039, EC 1.1.1.386)
- NADP + (+)-ipsdienol <=> NADPH + H+ + 2,7-Octadien-4-one, 2-methyl-6-methylene- (rxn52027)
- NAD + (+)-ipsdienol <=> NADH + H+ + 2,7-Octadien-4-one, 2-methyl-6-methylene- (rxn52028)